Text mining of the figure suggests these Homo sapiens genes: NUSAP1, APC, CD4

Caption: The mechanism of NUSAP1 in cancer. A The elevated expression of NUSAP1 may lead to abnormal cell division and increase the instability of genes. B (1) Silencing the expression of NUSAP1 can inhibit the proliferation of cancer cells and promote their apoptosis; (2) Glycosylated NUSAP1 inhibits the apoptosis of bladder cancer cells; (3) The high expression of NUSAP1 promotes the stem cell growth of cervical cancer. C Upregulation of NUSAP1 promotes the metastasis of cervical cancer cells by activating the Wnt/β-catenin signaling pathway. D The expression of NUSAP1 may affect the infiltration of immune cells in the tumor microenvironment. MDSC myeloid-derived suppressor cells, TFH follicular helper T cell, NK cell natural killer cell
Paper: The role and therapeutic value of NUSAP1 in human cancers. Shenyuan Xu, et al. J Transl Med. 2025;23(NA). PMC12220482, F2
Pathway figure: Mechanism of NUSAP1 in cancer
